Stub1 (MGI:MGI:1891731)
GO-CAM causal activity model. Organism: Mus musculus.

Annotated activities:
- Stub1 acts causally upstream of or within protein polyubiquitination [PMID 11435423]
- Stub1 has protein binding; input Hspa8 [PMID 20060297]
- Stub1 has ubiquitin protein ligase activity; input Stub1 [PMID 21855799]
- Stub1 has ubiquitin protein ligase activity [GO_REF:0000008]
- Stub1 has ubiquitin-ubiquitin ligase activity [PMID 11435423]
Other statements:
- Stub1 (located in Z disc (part of soleus)) [PMID 20060297]
- Stub1 (located in cytoplasm) [PMID 10330192]